# KLF13
Type: protein
Organism: Homo sapiens
Identifier: Q9Y2Y9
Protein name: Krueppel-like factor 13

Curated causal relations that act on it:
- MAPK9 (Mitogen-activated protein kinase 9) destabilizes KLF13 by phosphorylation at Ser119 (GAAAAPPsPAWSEPE), Ser123 (APPSPAWsEPEPEAG).
  Evidence (PMID 37029927; Mus musculus): TGF-β-mediated downregulation of KLF13 by HDAC-mediated epigenetic silencing and JNK-induced phosphorylation abrogates the latter's inhibitory effect on TGF-β signaling.
- PRPF4B (Serine/threonine-protein kinase PRP4 homolog) down-regulates KLF13 by phosphorylation.
  Evidence (PMID 17513757; Homo sapiens): Using yeast two-hybrid screening of a human thymus cdna library, prp4, a serine/threonine protein kinase, was identified as a klf13-binding protein...coexpression of prp4 and klf13 increases nuclear localization of klf13 and ccl5 transcription.